A human signalling or metabolic network element (an asterisk marks a variant)

[Definition]
RAB7 == (EPG5,PLEKHM1,BIRC6,HOPS,TECPR2) == LC3-II

[Steps]
1. RAB7 (RAB7A, RAB7B) forms a complex with (EPG5,PLEKHM1,BIRC6,HOPS,TECPR2) (EPG5, PLEKHM1, BIRC6, (VPS11+VPS16+VPS18+VPS33A+VPS39+VPS41), TECPR2).
2. (EPG5,PLEKHM1,BIRC6,HOPS,TECPR2) forms a complex with LC3-II ((MAP1LC3A, MAP1LC3B, MAP1LC3B2, MAP1LC3C)+Phosphatidylethanolamine).

[Metabolites]
* Phosphatidylethanolamine (C00350)

[Genes]
* RAB7A; RAB7A, member RAS oncogene family (GeneID 7879)
* RAB7B; RAB7B, member RAS oncogene family (GeneID 338382)
* EPG5; ectopic P-granules 5 autophagy tethering factor (GeneID 57724)
* PLEKHM1; pleckstrin homology and RUN domain containing M1 (GeneID 9842)
* BIRC6; baculoviral IAP repeat containing 6 (GeneID 57448)
* VPS11; VPS11 core subunit of CORVET and HOPS complexes (GeneID 55823)
* VPS16; VPS16 core subunit of CORVET and HOPS complexes (GeneID 64601)
* VPS18; VPS18 core subunit of CORVET and HOPS complexes (GeneID 57617)
* VPS33A; VPS33A core subunit of CORVET and HOPS complexes (GeneID 65082)
* VPS39; VPS39 subunit of HOPS complex (GeneID 23339)
* VPS41; VPS41 subunit of HOPS complex (GeneID 27072)
* TECPR2; tectonin beta-propeller repeat containing 2 (GeneID 9895)
* MAP1LC3A; microtubule associated protein 1 light chain 3 alpha (GeneID 84557)
* MAP1LC3B; microtubule associated protein 1 light chain 3 beta (GeneID 81631)
* MAP1LC3B2; microtubule associated protein 1 light chain 3 beta 2 (GeneID 643246)
* MAP1LC3C; microtubule associated protein 1 light chain 3 gamma (GeneID 440738)

Name of this network: Autophagosome and lysosome fusion, tethering factor
KEGG network element N01721, Homo sapiens
Type: Reference

[Network maps]
* Autophagy (nt06532)

[Pathways]
* Autophagy - animal (hsa04140)

[References]
* Zhao YG and Zhang H. Autophagosome maturation: An epic journey from the ER to lysosomes. J Cell Biol 218:757-770 (2019) doi:10.1083/jcb.201810099
* Yu L et al. Autophagy pathway: Cellular and molecular mechanisms. Autophagy 14:207-215 (2018) doi:10.1080/15548627.2017.1378838
